Reaction: Xanthoxic acid <=> Abscisate
KEGG reaction R06956

Equation:
Xanthoxic acid <=> Abscisate

Compounds:
  Abscisate (C06082, C15H20O4)
  Xanthoxic acid (C13454, C15H22O4)

Substrate-product pairs:
  Abscisate / Xanthoxic acid (RC01620)

Pathways:
  Carotenoid biosynthesis (map00906)
